Micronomicin
KEGG drug group DG01123

Class:
- Antibacterial
- DG01447  Aminoglycoside antibiotic

Members:
- D08219  Micronomicin (DCF)
- D01821  Micronomicin sulfate (JP19)

Comment:
- ATC code: S01AA22
